# P2Y purinoceptor 12 (P2RY12, UniProt Q9H244)

Organism: Homo sapiens

## Function
Receptor for ADP and ATP coupled to G-proteins that inhibit the adenylyl cyclase second messenger system. Not activated by UDP and UTP. Involved in platelets aggregation

## Reactions it takes part in
Ticlopidine => P2Y purinoceptor 12

## Regulation
Cangrelor inhibits (-) P2Y purinoceptor 12
Adenosine diphosphate activates (+) P2Y purinoceptor 12